Relations of Homo sapiens TCP10L2 in Comparative Toxicogenomics Database, through Pathway Commons

TCP10L2 is affected by clothianidin [PMID 31626844]; urethane [PMID 28818685].